Caption: Red indicates significantly up-regulated genes, green indicates significantly down-regulated genes, and blue indicates genes that were both up- and down-regulated. (Image credit: https://www.kegg.jp/kegg-bin/show_pathway?map04740).
Paper: Transcriptome sequencing of olfactory-related genes in olfactory transduction of large yellow croaker (Larimichthy crocea) in response to bile salts. Jiabao Hu, et al. PeerJ. 2019;7:e6627. PMC6431138, Figure 4
Pathway figure: Transcriptome sequencing of olfactory-related genes in olfactory transduction of large yellow croaker (Larimichthy crocea) in response to bile salts
